dihydrolipoic acid
organism not stated, Comparative Toxicogenomics Database, MeSH C015144

Interactions in context:
- [PNP protein co-treated with dihydrolipoic acid co-treated with Inosine] results in increased chemical synthesis of Arsenites (PMID 12730608)
- [PNP protein co-treated with dihydrolipoic acid co-treated with Inosine] results in increased reduction of Arsenates (PMID 12730608)
- [9,10-phenanthrenequinone co-treated with dihydrolipoic acid] results in decreased activity of SOD1 protein (PMID 23665930)
- [9,10-phenanthrenequinone co-treated with dihydrolipoic acid] results in increased carbamoylation of SOD1 protein (PMID 23665930)
